Pathway figure: Mechanism of cell entry and life cycle of SARS-CoV-2 in host cell; SARS-CoV-2 life cycle initiation is mediated by S protein binding to the ACE2
Paper: Emerging role of IL-6 and NLRP3 inflammasome as potential therapeutic targets to combat COVID-19: Role of lncRNAs in cytokine storm modulation. Alireza Paniri, et al. Life Sci. 2020 Sep 15;257:118114-118114. PMC7368418, F1

Caption: The mechanism of cell entry and life cycle of SARS-CoV-2 in host cell; SARS-CoV-2 life cycle initiation is mediated by S protein binding to the ACE2. Conformation change in S protein following binding to ACE2 promotes its fusion with cell membrane via endosomal pathway. Viral genomic RNA is released and translated into viral polymerase proteins that synthesize the negative (−) sense genomic RNA, and thereby produce a series of subgenomic mRNAs to translation and residing of essential, structural viral proteins including nucleocapsid (N), spike (S), membrane (M), envelope (E) into ER and further transport to the Golgi apparatus. Finally, viral RNA–N complex and S, M, and E proteins are assembled into virion and released out of the host cell. ACE2: angiotensin-converting enzyme 2; ER: endoplasmic reticulum; ERGIC: ER–Golgi intermediate compartment.
